Mechanism by which EPD attenuates IMQ-induced psoriasis by inhibiting the inflammation responses via TLR7/8–MyD88–NFKB–NLRP3 inflammasome signaling pathways
Datura Metel L. Ameliorates Imiquimod-Induced Psoriasis-Like Dermatitis and Inhibits Inflammatory Cytokines Production through TLR7/8–MyD88–NF-κB–NLRP3 Inflammasome Pathway. Bing-You Yang, et al. Molecules. 2019 Jun;24(11):2157. PMC6600670, F8

Schematic diagram of the mechanism by which EPD attenuates IMQ-induced psoriasis by inhibiting the inflammation responses via TLR7/8–MyD88–NF-κB–NLRP3 inflammasome signaling pathways.

Automatic matches of the figure's words to Homo sapiens gene names (unchecked): TLR8, TLR7, MYD88, TRAF6, NLRP3
Automatic matches of the figure's words to Mus musculus gene names (unchecked): Tlr8, Tlr7, Myd88, Traf6, Nlrp3, Pd
